EGF/EGFR signaling pathway
Bos taurus pathway, WikiPathways WP978
This pathway was inferred from Homo sapiens pathway WP437 with a 95.0% conversion rate.
Classified as: epidermal growth factor/neuregulin signaling pathway

Epidermal growth factor receptor (EGFR) also known as ErbB1/HER1 is a member of the ErbB family of receptor tyrosine kinases 
which also includes ErbB2 (Neu, HER2), ErbB3 (HER3) and ErbB4 (HER4). Several ligands such as epidermal growth factor, transforming growth factor-alpha, epigen, 
amphiregulin, betacellulin, heparin-binding EGF and epiregulin are known to specifically bind to EGFR. Epidermal growth factor (EGF) is one of the high affinity 
ligands of EGFR. EGF/EGFR system induces growth, differentiation, migration, adhesion and cell survival through various inter-acting signaling pathways. The binding of 
EGF to the extracellular domain of EGFR induces the dimerization, activation of intrinsic kinase activity and subsequent autophosphorylation of EGFR at multiple residues 
in the cytoplasmic region such as Tyr 1092, Tyr 1172, Tyr 1197, Tyr 1110, Tyr 1016). Activated EGFR recruits various cytoplasmic proteins which transduce and regulate the 
EGFR function. The proteins recruited to active EGFR include many Src homology 2 (SH2) and phosphotyrosine binding (PTB) domain containing proteins which binds to the 
tyrosine phosphorylated residues in EGFR, enzymes which act on EGFR and also various EGFR substrates. One of the adapter proteins, GRB2, binds to the phosphotyrosine 
residue at 1068 and recruits SOS to the membrane. SOS activates GDP/GTP exchange which recruits RAF to the membrane. RAF phosphorylates MEKs, which then activates the 
extracellular signal regulated kinase (ERK). ERK activates a number of transcriptional regulators to induce cell growth and proliferation. GRB2 or other adaptor proteins 
such as GABs recruits PI3Ks, another major mediator of EGFR signaling. PI3Ks convert Phosphatidylinositol-4,5-bisphosphate (PIP2) to Phosphatidylinositol-3,4,5-trisphosphate (PIP3). 
PIP3 binds to PH domain of AKT and recruits it to plasma membrane. PDK1 phosphorylates AKT which in turn regulate the activity of various proteins that mediate cell 
survival. EGFR also activate phospholipase C which hydrolyses PIP2 to generate Inositol trisphosphate (IP3) and 1,2-Diacylglycerol (DAG). IP3 induces the release of Ca2+ 
from endoplasmic reticulum to activate calcium regulated pathways. DAG activates protein kinase C pathway. One of the signaling modules regulated by PKC in EGFR pathway is 
the NFKB module. The protein SRC is a key player in the activation of various pathways such as RAS, PLC and also the STAT proteins in various cells. Other signaling modules 
activated by EGFR include the FAK, JNK, p38MAPK and ERK5 modules. EGFR induces the JNK pathway through the activation of G proteins such as RAC and CDC42 which recruits JNK 
kinases as well as regulate the actin polymerization.  EGFR also translocates from the plasma  membrane to other cellular compartments including nucleus where it directly 
regulate the expression of several genes in cooperation with other transcriptional regulators such as STATs, PCNA and E2F family of proteins. Being a growth, differentiation 
and cell survival factor; mutations and overexpression of EGFR and also the defective regulation of its signal transduction pathways has been established to be associated 
with oncogenesis. Thus, EGFR and its signaling components are promising targets for effective therapy for various cancers. There are several proteins which have been reported 
to regulate the EGFR signaling such as CBL, CSK, PKC and PTEN which promotes endocytosis or reduction in the EGFR activity or its signaling mediators. The major endocytic pathway 
of EGFR is established to be the clathrin coated pits which delivers them to endosomes. The endosomal pathway recycles the membraneous form of EGFR or form multivesicular bodies (MVB) 
and fuse with lysosomes for to the degradation pathway.


Please access this pathway at NetSlim database.

If you use this pathway, please cite the following paper:
Kandasamy, K., Mohan, S. S., Raju, R., Keerthikumar, S., Kumar, G. S. S., Venugopal, A. K., Telikicherla, D., Navarro, J. D., Mathivanan, S., Pecquet, C., Gollapudi, S. K., Tattikota, S. G., Mohan, S., Padhukasahasram, H., Subbannayya, Y., Goel, R., Jacob, H. K. C., Zhong, J., Sekhar, R., Nanjappa, V., Balakrishnan, L., Subbaiah, R., Ramachandra, Y. L., Rahiman, B. A., Prasad, T. S. K., Lin, J., Houtman, J. C. D., Desiderio, S., Renauld, J., Constantinescu, S. N., Ohara, O., Hirano, T., Kubo, M., Singh, S., Khatri, P., Draghici, S., Bader, G. D., Sander, C., Leonard, W. J. and Pandey, A. (2010). NetPath: A public resource of curated signal transduction pathways.  Genome Biology . 11:R3.

How the pathway is wired:
- EGFR -> ERBB2
- EGFR -> EGFR
- EGFR -> Internalization, degradation and recycling of EGFR
- REPS2 -> RALBP1
- REPS2 -> ASAP1
- GRB10 -> MAP4K1 {P}
- PTK2 {P} -> SRC
- SRC -> PLSCR2
- PLSCR2 -> (SHC1 {P}, GRB2 {P})
- (SHC1 {P}, GRB2 {P}) -> SOS1
- SOS1 -> (CRK, ABL1, CRKL)
- SOS1 -> KRAS {GTP}
- (CRK, ABL1, CRKL) -> EPS8
- EPS8 -> (CDC42 {GTP}, RAC1 {GTP}) (dashed line)
- (CDC42 {GTP}, RAC1 {GTP}) -> PAK1 {P} (dashed line)
- PAK1 {P} -> NCOA3 {P} (PAK1 phosphorylates NCOA3 and this phosphorylation is critical for its interaction with EGFR and FAK in HeLa and 293T cells.)
- PAK1 {P} -> STMN1 {P} (dashed line)
- PAK1 {P} -> (MAP3K1 {P}, MAP3K4 {P}) (dashed line)
- NCOA3 {P} -> SRC ([20159552])
- (MAP3K1 {P}, MAP3K4 {P}) -> MAPK8 {P} (dashed line)
- KRAS {GTP} -> BRAF {P}
- BRAF {P} -> RAF1
- RAF1 -> MAP2K1 (RAF1 phosphorylates MEK1 at Ser-218 ans Ser-222 upon stimulation of EGF receptor in NIH3T3 and HeLa cells respectively.; RAF1 interacts with MAP2K1 upon stimulation of EGFR with EGF in 293T cells.)
- CBL {P} -> EGFR (Ubiquitination of EGFR by CBLB in MDA-MB-468 breast cancer cells under EGF stimulation.)
- CSK {P} -> DOK2 {P}
- CSK {P} -| SRC
- DOK2 {P} -> RASA1 {P}
- SHC1 -> PLSCR2 (PLSCR1 interacts with SHC1 upon stimulation of EGF receptor with EGF in A431 cells.)
- SHC1 -> TNK2 {P}
- INPPL1 {P} -> PIP2 (dashed line)
- PIP2 -> PIP3 (dashed line)
- PIP3 -> PIP2 (dashed line)
- PTK6 {P} -> PXN
- JAK2 -> STAT1
- JAK2 -> STAT3 {P}
- STAT1 -> STAT3 {P} (STAT1 interacts with STAT3 upon stimulation of EGFR with EGF in HEK293 cells.)
- STAT1 -> STAT1 {P} (dashed line)
- STAT3 {P} -> PIAS3
- STAT3 {P} -> STAT3 {P} (dashed line)
- PIAS3 -> PIAS3 (dashed line)
- STAT3 {P} drives transcription or translation of COII (COX2)
- JAK1 -> STAT1
- JAK1 -> STAT3 {P}
- CBL -> EGFR (Ubiquitination of EGFR by CBLB in MDA-MB-468 breast cancer cells under EGF stimulation.)
- CBL -> SH3KBP1
- EGFR -> SRC {P} (EGF stimulates the interaction between EGFR and SRC in COS and NIH 3T3 cells)
- EGFR -> EPS8 (Phosphorylation of EPS8 by EGFR under stimulation in NIH-3T3 cells.; EGF stimulates the interaction between EGFR and EPS8 in 3T3 cells.)
- EGFR -> PLSCR2 (PLSCR1 interacts with EGFR upon stimulation of EGF receptor with EGF in A431 cells.)
- EGFR -> TNK2 {P}
- EGFR -> ATXN2 (EGF stimulates the interacts of EGFR and ATXN2 in mouse brain.)
- SRC {P} -> CAV2
- SRC {P} -> PLSCR2 (SRC phosphorylates PLSCR1 at Tyr-69 and Tyr-74 upon EGF receptor stimulation in A431 cells.)
- SH3KBP1 -> ASAP1
- SH3KBP1 -> INPP5D
- SH3KBP1 -> SH3GL2
- PLCG1 {P} -> PTK2B {P} (dashed line)
- PTK2B {P} -> PXN
- DNM1 -> SH3GL3
- IP3 -> Ca2+ (dashed line)
- Ca2+ -> CAMK2A (dashed line)
- CAMK2A -> EGFR
- DAG -> PRKCA {P} (dashed line)
- PRKCA {P} -> PEBP1
- PEBP1 -| RAF1
- MAPK14 {P} -> PRKCD {P}
- MAPK14 {P} -> ELK1 {P} (dashed line)
- PRKCD {P} -> SP1
- SP1 -> SP1 {P} (dashed line)
- SP1 {P} -> JUN
- JUN -> FOS
- (PRKCZ {P}, PRKCI {P}, PRKCA {P}, PRKCB {P}) -> MTOR {P} (dashed line)
- (PRKCZ {P}, PRKCI {P}, PRKCA {P}, PRKCB {P}) -> NFKB pathway (dashed line)
- MTOR {P} -> RPS6KB1 {P}
- MTOR {P} -> EIF4EBP1 {P}
- EGFR -> STAT3 {P}
- EGFR -> E2F1
- EGFR -> PCNA
- E2F1 drives transcription or translation of MYBL2 RNA
- STAT5A {P} drives transcription or translation of AURKA RNA
- NEDD8 -> EGFR
- EGFR -> IQSEC1 + ERRFI1 {P}
- EGFR -> VAV2 {P}
- EGFR -> EPS15 {Ub, P} (EGFR phosphorylates EPS15 at Tyr-850 in COS7 and HeLa cells respectively.; EPS15 interacts with EGFR upon EGF stimulation in HER14 cells.)
- EGFR -> CAV2 (EGFR interacts CAV1)
- EGFR -> HGS {P, Ub} (12953068 15828871 11687594 15314609 19534553)
- IQSEC1 -> ARF6 {GTP}
- ARF6 {GTP} -> ASAP1
- VAV2 {P} -> RALBP1 (dashed line)
- PTPN12 -> JAK2
- GRB2 {P} -> REPS2
- GRB2 {P} -> SOS1
- SOS1 -> HRAS {GTP}
- SOS1 -> ABI1
- ABI1 -> EPS8
- GRB2 {P} -> PTPN11 {P}
- PTPN11 {P} -> EGFR (SHP2 dephosphorylates EGFR phosphorylated at Tyr 992)
- PTPN11 {P} -> GAB1 {P} (10788507, 8596638, 14665621)
- PTPN11 {P} -> PXN
- (SHC1 {P}, GRB2 {P}) -> GAB1 {P}
- (SHC1 {P}, GRB2 {P}) -> PLCG1 {P}
- (SHC1 {P}, GRB2 {P}) -> PIK3R1
- CBLC -> PLCG1 {P}
- CBLC -> PIK3R1
- NCK2 -> DOK2 {P}
- NCK2 -> PAK1 {P} (20159588, 20159552)
- SHC1 {P} -> (CRK, ABL1, CRKL)
- CAV1 -> DNM1 + PRKCSH (PLD1)
- STAM {P} -> USP8
- USP8 -> EGFR
- USP6NL -> EPS8
- USP6NL -> RAB5A
- RAB5A -> RIN1 {P}
- SRC -> EGFR (SRC phosphorylates EGFR at Tyr869 and 1125 in NeoR and 5HR cells)
- SRC -> GAB2 {P}
- SRC -> PLCG1 {P}
- SRC -> SH2D2A (dashed line)
- SRC -> STAT5B {P} (dashed line)
- GAB2 {P} -> PIK3R1
- SH2D2A -> MAP3K2 {p}
- MAP3K2 {p} -> MAP2K5
- MAP2K5 -> MAPK7
- MAPK7 -> GJA1
- MAPK7 -> MAPK7 (dashed line)
- MAPK7 -> (MEF2D, MEF2A, MEF2C) (dashed line)
- MAPK7 -> ELK4
- (VAV2 {P}, VAV3 {P}, VAV1 {P}) -> (CDC42 {GTP}, RAC1 {GTP}) (dashed line)
- CBLC -> ATXN2
- BCAR1 {P} -> CRK
- BCAR1 {P} -> RAC1 {GTP} (dashed line)
- PRKCSH (PLD1) -> DNM1
- SOS2 (L2HGDH) -> HRAS {GTP}
- HRAS {GTP} -> RALGDS
- HRAS {GTP} -> RALB {GTP} + RALA {GTP} (dashed line)
- HRAS {GTP} -> RAF1
- HRAS {GTP} -> (MAP3K1 {P}, MAP3K4 {P})
- RALGDS -> RAP1A {GTP}
- RAP1A {GTP} -> RALB {GTP} (dashed line)
- RALB {GTP} -> RALBP1
- RALBP1 -> (CDC42 {GTP}, RAC1 {GTP}) (dashed line)
- ARHGEF1 -> SH3KBP1
- STXBP1 -| PLD2
- PLCE1 -> HRAS {GTP}
- PLCE1 -> RAP1A {GTP}
- ITCH -> SH3GL2
- NEDD4 -> TNK2 {P}
- PRKCSH (PLD1) -> RALA {GTP}
- GRIM19 -| STAT3 {P}
- PIK3C2B -> PDPK1 (dashed line)
- PDPK1 -> AKT1 {P}
- PDPK1 -> (PRKCZ {P}, PRKCI {P}, PRKCA {P}, PRKCB {P}) (dashed line)
- AKT1 {P} -| FOXO4 (this step inhibits FOXO1)
- AKT1 {P} -> MTOR {P}
- STAT5A -> STAT5B {P} (dashed line)
- CDC42 {GTP} -> ROCK1 (dashed line)
- CDC42 {GTP} -> (MAP3K1 {P}, MAP3K4 {P}) (dashed line)
- ROCK1 -> LIMK2 (dashed line)
- LIMK2 -> CFL1
- CFL1 -> Regulation of actin polymerization (dashed line)
- RICTOR {P} -> (PRKCZ {P}, PRKCI {P}, PRKCA {P}, PRKCB {P})
- PRKCZ {P} -> MAPK7 (PRKCI interacts with ERK5 upon EGF stimulation in HEK293 cells.)
- MAP2K2 -> MAPK1
- MAP2K2 -> MAP2K1 (dashed line)
- MAPK1 -> PTPN5
- MAPK1 -> RPS6KA5 {P}
- PTPN5 -> MAPK1
- MAPK9 {P} -> MAPK8 {P} (dashed line)
- MAPK8 {P} -> JUND (dashed line)
- JUND -> FOS (JUND interacts with FOS upon stimulation of EGFR with EGF in JEG3 cells.)
- RPS6KA3 {P} -> RPS6KA3 (dashed line)
- RPS6KA3 -> CREB1
- RPS6KA3 -> ATF1
- MAPK4 -> MAPK1 (dashed line)
- MAPK4 -> ELK1 {P}
- MAPK4 -> JUN
- MAPK4 -> JUND
- MAPK9 {P} -> JUN
- MAP3K3 -> MAP3K3
- MAP3K3 -> MAP2K5

Members (161): SHC1, STAT5A, RALA, NEDD4, ELK4, MAPK1, MAPK8, ARHGEF1, STMN1, STAT1, EPS15L1, SH3GL3, EGF, INPP5D, PTPN5, ATF1, GRB10, ERRFI1, MAP3K1, PTK6, RPS6KA2, CSK, PCNA, KRAS, LIMK2, RASA1, ARF6, IQGAP1, EGFR, SP1, BRAF, DOK2, PTPRR, CRK, SH2D2A, MAPK9, NOS3, RPS6KA3, RIN1, CAV2, E2F1, VAV2, L2HGDH, PTPN12, MTOR, NCK2, MAP3K3, RALGDS, VAV3, CAMK2A, STAT3, MAPK4, SOS1, GAB2, RAP1A, TWIST1, JAK1, CDC42, NCOA3, ATXN2, RAB5A, RPS6KB1, MAPK14, ASAP1, SYNJ1, MAP2K1, RAF1, EPN1, MYBL2, NCK1, STAMBP, CAV1, STAM2, HGS, MAP2K2, CREB1, PLCG1, ERBB2, SPRY2, INPPL1, AURKA, EIF4EBP1, MAP4K1, RICTOR, USP6NL, RPS6KA5, PTK2B, PIK3R2, PLD2, EPS8, RAC1, ABI1, PLSCR2, PIK3R1, MEF2D, GAB1, PLCE1, PLD1, DNM1, JUN, PIAS3, SH3GL2, RPS6KA1, ROCK1, MAP3K4, PRKCD, AP2B1, AKT1, FOXO1, VAV1, PRKCZ, RALB, FOS, PRKCI, PRKCA, SRC, ITCH, ABL1, RALBP1, MAPK7, REPS2, JUND, GRB2, EPS15, USP8, AP2A1, HRAS, PDPK1, IQSEC1, PEBP1, SH3KBP1, TNK2, PTPN11, AP2S1, PRKCB, COX2, FOXO4, FOSB, PTEN, NEDD8, STAM, GJA1, CRKL, JAK2, MAP2K5, BCAR1, MAP3K2, ELK1, STAT5B, PIK3C2B, STXBP1, CBLB, CBL, CBLC, PAK1, CFL1, PTK2, AP2M1, MEF2A, PXN, MEF2C

Diagram labels: EGF/EGFR Signaling Pathway; PIP2; Endosome/Multivesicular bodies/Lysozome; Label; LEGEND; LabelCa2+; Protein; mRNA; Enzyme Complex; Protein - protein dissociation; Leads to through unknown mechanism; Negative regulation of gene expression; Auto catalysis; Demethylation; Palmitoylation; Proteolytic cleavage; Induced catalysis; Induced activation; Small molecule; Molecule; Translocation; Plasma membrane; Cytoplasm; ERK1/2, ERK5, p38MAPK, JNK and NFKB mediated gene expression; Mol. Association; Extracellular; Endosome; Direct. Phospho; Endoplasmic reticulum; Golgi apparatus; Direct. Ubiquit; Mitochondrion; Nucleus; Direct. Inhibit; Transcript regulat; Direct sumoylat; Direct dephospho; Direct deubiquit; Enzyme complex
References:
- Kandasamy K et al. (2010) NetPath: a public resource of curated signal transduction pathways. Genome Biol. PMID 20067622